Pathway figure: Tentative Model Explaining Redirection of Metabolism in the Absence of MDH2 during Photoautotrophic N Deprivation.FA degradation starts with hydrolysis of TAGs and membrane lipids by lipases
Paper: Interorganelle Communication: Peroxisomal MALATE DEHYDROGENASE2 Connects Lipid Catabolism to Photosynthesis through Redox Coupling in Chlamydomonas. Fantao Kong, et al. Plant Cell. 2018 Aug;30(8):1824-1847. PMC6139685, Figure 16
Possible Homo sapiens genes, matched automatically to the figure's text: CAT, FAS, MAL, MDH2

Caption: Tentative Model Explaining Redirection of Metabolism in the Absence of MDH2 during Photoautotrophic N Deprivation.FA degradation starts with hydrolysis of TAGs and membrane lipids by lipases. FAs released enter the peroxisomes via an ABC transporter and subsequently are degraded to acetyl-CoAs by the core FA β-oxidation spiral, which consists of four enzymatic activities (ACX, MFP-hydratase, MFP-DH, and KAT). MDH2 plays a role in oxidation of NADH, which is generated by hydroxylacyl-CoA dehydrogenase (MFP-DH) at the third step of β-oxidation spiral. In the absence of MDH2, NADH is likely accumulated, thereby increasing the reduction state of peroxisome. This would result in two metabolic changes in peroxisome: a decrease in malate export and an increase in H2O2 level. These two metabolites would in turn significantly alter photosynthesis and chloroplast metabolism. Activated pathways in the mutant are indicated by blue arrows, whereas downregulated pathways are indicated by red arrows. Based on results obtained from this study and current literature, we propose a cascade of events leading to the observed phenotypes in mdh2 mutants: “High oil” phenotype (events 1, 2, and 5): A block in FA β-oxidation combined with increased de novo FA synthesis contributes to higher TAG accumulation. “High starch” phenotype (events 2 to 4): During N starvation, the more active CO2 fixation and photosynthesis in the mdh2-1 mutant provides more NADPH and carbon precursors for starch synthesis. The increased level of NADPH in chloroplast activates AGPase for starch synthesis and also activates several starch-degrading enzymes; therefore, it results in an increased carbon flux into and out of the starch route. Higher amounts of starch indicate high sink capacity, therefore sustaining photosynthesis. As a consequence, more NADPH is produced by photochemical reactions, and this further activates AGPase, together resulting in the 100 to 300% increase in starch content. “High H2O2” phenotype (event 3): The higher level of H2O2 in the mutant is supported by the 2-fold increase in the H2O2-generating reaction catalyzed by ACX activity. Once it is transmitted to chloroplast, H2O2 activates the starch synthesis pathway, as supported further by the observation of starch overaccumulation in wild-type cells supplemented with exogenous H2O2. “Sustained photosynthesis” (events 1 and 2): A blockage in FA β-oxidation at the step of MDH2 will result in less malate being produced in the peroxisome. Malate, a recognized electron carrier, can be transported to other compartments via the dicarboxylate transporter. When malate level is high, less NADP+ is available as electron acceptor at PSI, therefore downregulating photosynthesis. Conversely, in the absence of MDH2, the malate level is decreased, and more NADP+ is available to accept electrons from PSI. ACX, acyl-CoA oxidase; CAT, catalase; CBC, Calvin-Benson-Bassham cycle; CTS1, comatose 1; DH, dehydrogenase; FAD, flavin adenine dinucleotide; FFA, free fatty acid; Fdx, ferredoxin; FNR, ferredoxin-NADP+ reductase; KAT, ketoacyl-CoA thiolase; LHC, light-harvesting complex; Mal, malate; MFP, multifunctional protein; NTRC, NADP:thioredoxin reductase C; OAA, oxaloacetate; PQ, plastoquinone; SDP1, sugar dependent 1; SOD, superoxide dismutase.
